Kinetic measurements of one enzymatic reaction
Stevia rebaudiana: Hexosyltransferases (EC 2.4.1), UGT76G1 (Q6VAB4). Source: Functional genomics uncovers three glucosyltransferases involved in the synthesis of the major sweet glucosides of Stevia rebaudiana (PMID 15610349).
  - forward direction; tissue leaf
Stevia rebaudiana: Hexosyltransferases (EC 2.4.1), UGT76G1 (Q6VAB4). Source: Screening of recombinant glycosyltransferases reveals the broad acceptor specificity of stevia UGT-76G1 (PMID 27378621).
  - forward direction
Stevia rebaudiana: Hexosyltransferases (EC 2.4.1), UGT76G1 (Q6VAB4). Source: Molecular basis for branched steviol glucoside biosynthesis (PMID 31182573).
  - forward direction
Stevia rebaudiana: Hexosyltransferases (EC 2.4.1), UGT76G1 (Q6VAB4). Source: Hydrophobic recognition allows the glycosyltransferase UGT76G1 to catalyze its substrate in two orientations (PMID 31324778).
  - forward direction

Reaction: UDPglucose + Stevioside <-> UDP + Rebaudioside A (SABIO-RK)